Pathway: malonyl-CoA biosynthesis
Organism: Shigella boydii serotype 4 (strain Sb227)

Class: Lipid metabolism

Sub-pathway: malonyl-CoA from acetyl-CoA
Step 1 of 1: Acetyl-coenzyme A carboxylase carboxyl transferase subunit alpha, gene accA (SBO_0173), UniProt Q325V5, EC 2.1.3.15
  N(6)-carboxybiotinyl-L-lysyl-[protein] + acetyl-CoA = N(6)-biotinyl-L-lysyl-[protein] + malonyl-CoA [RHEA:54728]
  Location: Cytoplasm
  Evidence for the pathway: by sequence model
Step 1 of 1: Acetyl-coenzyme A carboxylase carboxyl transferase subunit beta, gene accD (SBO_2353), UniProt Q31YE2, EC 2.1.3.15
  N(6)-carboxybiotinyl-L-lysyl-[protein] + acetyl-CoA = N(6)-biotinyl-L-lysyl-[protein] + malonyl-CoA [RHEA:54728]
  Cofactors: Zn(2+)
  Location: Cytoplasm
  Evidence for the pathway: by sequence model
